# CGB2+CGA
Organism: Homo sapiens

Receptors in cell-cell communication lists:
LHCGR (Lutropin-choriogonadotropic hormone receptor): listed by CellPhoneDB v5; Signaling by Choriogonadotropin; ligand-receptor